ACK1 (SGD:S000002362)
Organism: Saccharomyces cerevisiae S288C
Type: Gene Ontology causal activity model

Annotated activities:
- ACK1 has no recorded molecular function [GO_REF:0000015]
- ACK1 acts in fungal-type cell wall organization [PMID 18806213]
- ACK1 acts in positive regulation of signal transduction [PMID 18806213]
Other statements:
- ACK1 (located in mitochondrion) [PMID 14576278]